Organism: Homo sapiens
Source: CORUM
Cell line: HEK293T cells
Purification: pull down
Reference: PMID 16799551

Subunits (5):
- BCL2 (BCL2 apoptosis regulator): Apoptosis regulator Bcl-2
- BECN1 (beclin 1): Beclin-1
- PIK3C3 (phosphatidylinositol 3-kinase catalytic subunit type 3): Phosphatidylinositol 3-kinase catalytic subunit type 3
- PIK3R4 (phosphoinositide-3-kinase regulatory subunit 4): Phosphoinositide 3-kinase regulatory subunit 4
- UVRAG (UV radiation resistance associated): UV radiation resistance-associated gene protein

Complex: VPS34-VPS15-BECLIN1-UVRAG-BCL2 complex
Beclin1 functions as a platform to form a Bcl-2–UVRAG–PI(3)KC3 multiprotein complex in which binding of each constituent requires a different region of Beclin1. Bcl-2–Beclin1 interaction declines during starvation, whereas the UVRAG–Beclin1 interaction remains intact. This indicates that UVRAG and Bcl-2 function as activator and repressor, respectively. Under stressed conditions, Bcl-2 only weakly associates with the Beclin–PI(3)KC3 complex, whereas UVRAG remains in the complex, resulting in continuously activating signal transduction and thus unbalanced, amplified autophagy. (PMID:16799551)
Synonyms: Bcl-2-Beclin1-UVRAG-PI(3)KC3 complex; PIK3C3-PIK3R4-BECN1-UVRAG-BCL2 complex
Functions: autophagosome assembly
